Effectiveness and Mechanisms of Low-Intensity Pulsed Ultrasound on Osseointegration of Dental Implants and Biological Functions of Bone Marrow Mesenchymal Stem Cells
Effectiveness and Mechanisms of Low-Intensity Pulsed Ultrasound on Osseointegration of Dental Implants and Biological Functions of Bone Marrow Mesenchymal Stem Cells. Chao Liang, et al. Stem Cells Int. 2022;2022:7397335. PMC9529500, F3

Schematic diagram of signaling pathways that can be activated by LIPUS in bone-derived cells for regulating cell biology functions and implant osseointegration, which include integrin and focal adhesion pathway, MAPK pathway, SHH pathway, BMP/Smad pathway, SDF-1/CXCR4 signaling, and COX-2/PGE2 signaling.

Possible Homo sapiens genes, matched automatically to the figure's text: RHOD, CXCR4, APC, CTNNB1, GSK3B, BMPR2, SMAD1, SMAD5, SMAD9, SMAD4, SHH, SUFU, GLI1, SMO
Possible Mus musculus genes, matched automatically to the figure's text: Rhod, Cxcr4, Apc, Ctnnb1, Gsk3b, Bmpr2, Smad1, Smad5, Smad9, Smad4, Shh, Sufu, Gli1, Smo
